4-Nitro-6-oxohepta-2,4-dienedioate (cpd31060) in ModelSEED biochemistry

formula C7H3NO7, charge -2, mass 215.0066; SMILES O=C([O-])/C=C/C(=C\C(=O)C(=O)[O-])[N+](=O)[O-]; InChIKey WQSLVSOAROUIFS-MVJNYCIBSA-L

Synonyms: (2E,4E)-4-nitro-6-oxohepta-2,4-dienedioate

KEGG C20367; ChEBI 66945

Formed in:
- O2 + 5-Nitrosalicylate => H+ + 4-Nitro-6-oxohepta-2,4-dienedioate (rxn40010)
Consumed in:
- H+ + 4-Nitro-6-oxohepta-2,4-dienedioate <=> Nitrite + 2-oxo-3-(5-oxofuran-2-ylidene)propanoate (rxn40011)